MNXR129610: glutamine--pyruvate transaminase

Reaction: 2-oxoglutaramate + glycine = L-glutamine + glyoxylate
Mass and charge balanced.
Compounds:
- 2-oxoglutaramate (MNXM1091725; chebi:16769), C5H6NO4, charge -1, SMILES NC(=O)CCC(=O)C(=O)[O-]
- glycine (MNXM29; chebi:57305), C2H5NO2, charge 0, SMILES [NH3+]CC(=O)[O-]
- L-glutamine (MNXM37; chebi:58359), C5H10N2O3, charge 0, SMILES NC(=O)CC[C@H]([NH3+])C(=O)[O-]
- glyoxylate (MNXM69; chebi:36655), C2HO3, charge -1, SMILES O=CC(=O)[O-]
EC numbers: 2.6.1.15 (glutamine--pyruvate transaminase); 2.6.1.39 (2-aminoadipate transaminase)

The same reaction in each source database:
- Rhea 78323: glyoxylate + L-glutamine = 2-oxoglutaramate + glycine
- SABIO-RK 10318: L-Glutamine + Glyoxylate = Glycine + 2-Oxoglutaramate
